# LRP6, low density lipoprotein receptor-related protein 6 (Homo sapiens)

Lipid-related gene in the LIPID MAPS Proteome Database (LMP012344). Gene ID 4040. UniProt O75581.

Synonyms: ADCAD2;
Map Location: 12p13.2
Summary: This gene encodes a member of the low density lipoprotein (LDL) receptor gene family. LDL receptors are transmembrane cell surface proteins involved in receptor-mediated endocytosis of lipoprotein and protein ligands. The protein encoded by this gene functions as a receptor or, with Frizzled, a co-receptor for Wnt and thereby transmits the canonical Wnt/beta-catenin signaling cascade. Through its interaction with the Wnt/beta-catenin signaling cascade this gene plays a role in the regulation of cell differentiation, proliferation, and migration and the development of many cancer types. This protein undergoes gamma-secretase dependent RIP- (regulated intramembrane proteolysis) processing but the precise locations of the cleavage sites have not been determined.[provided by RefSeq, Dec 2009]
Disease: Coronary artery disease, autosomal dominant, 2 (ADCAD2) [MIM:610947]: A common heart disease characterized by reduced or absent blood flow in one or more of the arteries that encircle and supply the heart. Its most important complication is acute myocardial infarction Note=The disease is caused by mutations affecting the gene represented in this entry.
Function: Component of the Wnt-Fzd-LRP5-LRP6 complex that triggers beta-catenin signaling through inducing aggregation of receptor- ligand complexes into ribosome-sized signalsomes. Cell-surface coreceptor of Wnt/beta-catenin signaling, which plays a pivotal role in bone formation. The Wnt-induced Fzd/LRP6 coreceptor complex recruits DVL1 polymers to the plasma membrane which, in turn, recruits the AXIN1/GSK3B-complex to the cell surface promoting the formation of signalsomes and inhibiting AXIN1/GSK3- mediated phosphorylation and destruction of beta-catenin. Required for posterior patterning of the epiblast during gastrulation (By similarity)
Induction: Decreased levels on WNT3A stimulation
Ptm: Dual phosphorylation of cytoplasmic PPPSP motifs sequentially by GSK3 and CK1 is required for AXIN1-binding, and subsequent stabilization and activation of beta-catenin via preventing GSK3- mediated phosphorylation of beta-catenin. Phosphorylated, in vitro, by GRK5/6 within and outside the PPPSP motifs. Phosphorylation at Ser-1490 by CDK14 during G2/M phase leads to regulation of the Wnt signaling pathway during the cell cycle. Phosphorylation by GSK3B is induced by RPSO1 binding and inhibited by DKK1. Phosphorylated, in vitro, by casein kinase I on Thr-1479. {ECO:0000269 PubMed:16341017, ECO:0000269 PubMed:16513652, ECO:0000269 PubMed:17400545, ECO:0000269 PubMed:17569865, ECO:0000269 PubMed:17698587, ECO:0000269 PubMed:18362152, ECO:0000269 PubMed:19107203, ECO:0000269 PubMed:19293931, ECO:0000269 PubMed:19801552, ECO:0000269 PubMed:20059949}.
Ptm: Mono-ubiquitinated which retains LRP6 in the endoplasmic reticulum. Ubiquitinated by ZNRF3, leading to its degradation by the proteasome. {ECO:0000269 PubMed:18378904, ECO:0000269 PubMed:22575959}.
Ptm: N-glycosylation is required for cell surface location
Ptm: Palmitoylation on the two sites near the transmembrane domain leads to release of LRP6 from the endoplasmic reticulum
Ptm: Undergoes gamma-secretase-dependent regulated intramembrane proteolysis (RIP). The extracellular domain is first released by shedding, and then, through the action of gamma-secretase, the intracellular domain (ICD) is released into the cytoplasm where it is free to bind to GSK3B and to activate canonical Wnt signaling.
Similarity: Belongs to the LDLR family
Similarity: Contains 20 LDL-receptor class B repeats
Similarity: Contains 3 LDL-receptor class A domains
Similarity: Contains 4 EGF-like domains
Subcellular Location: Membrane; Single-pass type I membrane protein. Endoplasmic reticulum. Note=On Wnt signaling, undergoes a cycle of caveolin- or clathrin-mediated endocytosis and plasma membrane location. Released from the endoplasmic reticulum on palmitoylation. Mono-ubiquitination retains it in the endoplasmic reticulum in the absence of palmitoylation. On Wnt signaling, phosphorylated, aggregates and colocalizes with AXIN1 and GSK3B at the plasma membrane in LRP6-signalsomes. Chaperoned to the plasma membrane by MESD (By similarity)
Subunit: Homodimer; disulfide-linked. Forms phosphorylated oligomer aggregates on Wnt-signaling. Forms a WNT-signaling complex formed of a WNT protein, a FZD protein and LRP5 or LRP6. Interacts (via the extracellular domain) with WNT1; the interaction is enhanced by prior formation of the Wnt/Fzd complex. Interacts (via the beta-propeller regions 3 and 4) with WNT3A. Interacts (via the beta-propeller regions 1 and 2) with WNT9B. Interacts with FZD5; the interaction forms a coreceptor complex for Wnt signaling and is inhibited by DKK1 and DRAXIN. Interacts (via beta propeller region) with DKK1; the interaction inhibits FZD5/LRP6 complex formation. Interacts with DKK2. Interacts with C1orf187/DRAXIN; the interaction inhibits Wnt signaling (By similarity). Interacts (via the phosphorylated PPPSP motifs) with AXIN1; the interaction recruits the AXIN1/GSK3B complex to cell surface LRP6 signalsomes. Interacts with GRB10; the interaction prevents AXIN1 binding, thus negatively regulating the Wnt signaling pathway (By similarity). Interacts (via the extracellular domain) with RSPO1; the interaction activates Wnt/beta-catenin signaling. Interacts (via the extracellular domain) with RSPO3 (via the cysteine rich domain); the interaction activates Wnt/beta-catenin signaling. Interacts (via the beta- propeller regions 1 and 2) with SOST; the interaction competes with DKK1 for binding for inhibiting beta-catenin signaling. Interacts with MESD; the interaction prevents the formation of LRP6 aggregates and targets LRP6 to the plasma membrane (By similarity). Interacts (via the cytoplasmic domain) with CSNKIE; the interaction phosphorylates LRP6, binds AXIN1 and inhibits AXIN1/GSK3B-mediated phosphorylation of beta-catenin. Interacts with MACF1. Interacts with DAB2; the interaction involves LRP6 phosphorylation by CK2 and sequesters LRP6 towards clathrin- mediated endocytosis. Interacts with TMEM198. {ECO:0000250, ECO:0000269 PubMed:11357136, ECO:0000269 PubMed:11448771, ECO:0000269 PubMed:12857724, ECO:0000269 PubMed:15778503, ECO:0000269 PubMed:15908424, ECO:0000269 PubMed:16513652, ECO:0000269 PubMed:16815997, ECO:0000269 PubMed:17400545, ECO:0000269 PubMed:17569865, ECO:0000269 PubMed:17698587, ECO:0000269 PubMed:18362152, ECO:0000269 PubMed:20093360, ECO:0000269 PubMed:21536646, ECO:0000269 PubMed:22000856, ECO:0000269 PubMed:22491013}.
Tissue Specificity: Widely coexpressed with LRP5 during embryogenesis and in adult tissues.
KEGG pathways: Wnt signaling pathway
Reactome pathways: disassembly of the destruction complex and recruitment of AXIN to the membrane; Disease; misspliced LRP5 mutants have enhanced beta-catenin-dependent signaling; negative regulation of TCF-dependent signaling by WNT ligand antagonists; regulation of FZD by ubiquitination; RNF mutants show enhanced WNT signaling and proliferation; Signaling by Wnt; Signaling by WNT in cancer; Signal Transduction; TCF dependent signaling in response to WNT; XAV939 inhibits tankyrase, stabilizing AXIN
GO function: apolipoprotein binding (IBA); coreceptor activity involved in Wnt signaling pathway (IDA); frizzled binding (IPI); identical protein binding (IPI); kinase inhibitor activity (IMP); low-density lipoprotein receptor activity (IDA); protein homodimerization activity (IPI); receptor binding (IPI); toxin transporter activity (IMP); Wnt-activated receptor activity (IBA); Wnt-protein binding (IPI)
GO process: anterior/posterior pattern specification (IBA); axis elongation involved in somitogenesis (IBA); bone morphogenesis (IBA); bone remodeling (IBA); branching involved in mammary gland duct morphogenesis (IBA); canonical Wnt signaling pathway (IDA); canonical Wnt signaling pathway involved in cardiac neural crest cell differentiation involved in heart development (IEA); canonical Wnt signaling pathway involved in neural crest cell differentiation (IC); canonical Wnt signaling pathway involved in positive regulation of cardiac outflow tract cell proliferation (IEA); canonical Wnt signaling pathway involved in regulation of cell proliferation (IC); cell migration involved in gastrulation (IEA); cellular response to cholesterol (IMP); cerebellum morphogenesis (IBA); cerebral cortex cell migration (IEA); cerebral cortex development (IBA); convergent extension (IBA); dopaminergic neuron differentiation (IEA); embryonic camera-type eye morphogenesis (IBA); embryonic digit morphogenesis (IEA); embryonic forelimb morphogenesis (IEA); embryonic hindlimb morphogenesis (IEA); embryonic limb morphogenesis (IBA); embryonic pattern specification (IBA); embryonic retina morphogenesis in camera-type eye (IBA); external genitalia morphogenesis (IBA); face morphogenesis (IBA); forebrain radial glial cell differentiation (IEA); formation of radial glial scaffolds (IEA); gastrulation with mouth forming second (IBA); heart looping (IEA); mammary placode formation (IEA); midbrain development (IBA); midbrain-hindbrain boundary development (IBA); negative regulation of epithelial cell proliferation (IEA); negative regulation of fat cell differentiation (IEA); negative regulation of planar cell polarity pathway involved in cardiac muscle tissue morphogenesis (IEA); negative regulation of planar cell polarity pathway involved in cardiac right atrium morphogenesis (IEA); negative regulation of planar cell polarity pathway involved in neural tube closure (IEA); negative regulation of planar cell polarity pathway involved in outflow tract morphogenesis (IEA); negative regulation of planar cell polarity pathway involved in pericardium morphogenesis (IEA); negative regulation of planar cell polarity pathway involved in ventricular septum morphogenesis (IEA); negative regulation of protein kinase activity (IMP); negative regulation of protein phosphorylation (IMP); negative regulation of protein serine/threonine kinase activity (IDA); negative regulation of smooth muscle cell apoptotic process (IMP); neural crest cell differentiation (IDA); neural crest formation (IDA); neural tube closure (IBA); odontogenesis of dentin-containing tooth (IBA); palate development (IBA); pericardium morphogenesis (IBA); positive regulation of apoptotic process (IEA); positive regulation of bone resorption (IEA); positive regulation of canonical Wnt signaling pathway (IDA); positive regulation of cell cycle (IMP); positive regulation of cytosolic calcium ion concentration (IEA); positive regulation of mesenchymal cell proliferation (IEA); positive regulation of ossification (IEA); positive regulation of sequence-specific DNA binding transcription factor activity (IDA); positive regulation of transcription, DNA-templated (IMP); positive regulation of transcription from RNA polymerase II promoter (IDA); positive regulation of Wnt signaling pathway involved in dorsal/ventral axis specification (IDA); post-anal tail morphogenesis (IEA); primitive streak formation (IBA); receptor-mediated endocytosis of low-density lipoprotein particle involved in cholesterol transport (IBA); regulation of cell development (IEA); regulation of fat cell differentiation (IBA); regulation of ossification (IBA); response to folic acid (IEA); response to peptide hormone (IEA); single organismal cell-cell adhesion (IEA); synaptic transmission (IBA); thalamus development (IBA); toxin transport (IMP); trachea cartilage morphogenesis (IBA); Wnt signaling pathway (IMP); Wnt signaling pathway involved in dorsal/ventral axis specification (IDA); Wnt signaling pathway involved in forebrain neuroblast division (IEA); Wnt signaling pathway involved in somitogenesis (IBA)
GO component: cell surface (IDA); cytoplasmic vesicle (IDA); early endosome (IEA); endoplasmic reticulum (IEA); integral component of membrane (IEA); neuronal cell body (IBA); plasma membrane (IDA); receptor complex (IBA); synapse (IBA)
Domains: Epidermal growth factor-like domain; LDLR class B repeat; Low density lipoprotein receptor-related protein, 5/6; Low-density lipoprotein (LDL) receptor class A repeat; Low-density lipoprotein (LDL) receptor class A, conserved site; Six-bladed beta-propeller, TolB-like